Schematic image shows possible pathophysiology of FECD
Activation of TGF-β signaling induces cell death via the unfolded protein response in Fuchs endothelial corneal dystrophy. Naoki Okumura, et al. Sci Rep. 2017;7:6801. PMC5533742, F6

Schematic image shows possible pathophysiology of FECD. High sensitivity to TGF-β and activation of TGF-β signaling pathway induce excessive production of ECM components. ECM components form clinically phenotypic features, namely Descemet’s membrane thickening and guttae formation. At the same time, the overload of ECM proteins will form unfolded protein and trigger the UPR, and the cells will undergo apoptosis through the intrinsic pathway. We also showed that TGF-β signaling pathway might be a possible therapeutic target for treatment of FECD.

Possible Homo sapiens genes, matched automatically to the figure's text: TGFB3, TGFB1, TGFB2
